RHEA:14313: iodophenol O-methyltransferase

Enzyme classification: EC 2.1.1.26, iodophenol O-methyltransferase
Equation: 2-iodophenol + S-adenosyl-L-methionine = 1-iodo-2-methoxybenzene + S-adenosyl-L-homocysteine + H(+)
Left side:
- 2-iodophenol: CHEBI:16706; formula C6H5IO, charge 0; SMILES Oc1ccccc1I
- S-adenosyl-L-methionine [S-adenosyl-L-methionine zwitterion]: CHEBI:59789; formula C15H23N6O5S, charge 1; SMILES C[S+](CC[C@H]([NH3+])C(=O)[O-])C[C@H]1O[C@@H](n2cnc3c(N)ncnc32)[C@H](O)[C@@H]1O
Right side:
- 1-iodo-2-methoxybenzene: CHEBI:16355; formula C7H7IO, charge 0; SMILES COc1ccccc1I
- S-adenosyl-L-homocysteine [S-adenosyl-L-homocysteine zwitterion]: CHEBI:57856; formula C14H20N6O5S, charge 0; SMILES Nc1ncnc2c1ncn2[C@@H]1O[C@H](CSCC[C@H]([NH3+])C(=O)[O-])[C@@H](O)[C@H]1O
- H(+) [hydron]: CHEBI:15378; formula H, charge 1; SMILES [H+]
Reaction SMILES (left to right): OC1=C(I)C=CC=C1.C[S+](CC[C@H]([NH3+])C(=O)[O-])C[C@H]1O[C@@H](N2C=NC3=C2N=CN=C3N)[C@H](O)[C@@H]1O>>COC1=CC=CC=C1I.NC1=NC=NC2=C1N=CN2[C@@H]1O[C@H](CSCC[C@H]([NH3+])C(=O)[O-])[C@@H](O)[C@H]1O.[H+]
Status: approved, chemically balanced.
Gene Ontology function: GO:0030737 iodophenol O-methyltransferase activity
Cross-references: MetaCyc IODOPHENOL-O-METHYLTRANSFERASE-RXN; KEGG R03746

Literature: PMID:14165927
